Arylsulfate (cpd01471) in ModelSEED biochemistry

formula C6H5O4S, charge -1, mass 173.0; SMILES O=S(=O)([O-])Oc1ccccc1; InChIKey CTYRPMDGLDAWRQ-UHFFFAOYSA-M

Synonyms: Aryl sulfate; Phenol sulfate; Phenylsulfate; phenol sulfate; phenyl sulfate

KEGG C00850, C02180; MetaCyc CPD-16821

Formed in:
- 3-phosphoadenylylsulfate + Phenol <=> Adenosine 3-5-bisphosphate + H+ + Arylsulfate (rxn05946, EC 2.8.2.1)
- Phenol + Arylsulfate <=> Phenol + Arylsulfate (rxn60731)
Consumed in:
- H2O + Arylsulfate => Sulfate + H+ + Phenol (rxn00925, EC 3.1.6.1)